Reaction: galactarate = (2S,3R)-dihydroxy-5-oxohexanedioate + H2O
Mass and charge balanced.
Compounds:
- galactarate (MNXM1107694; chebi:16537), C6H8O8, charge -2, SMILES O=C([O-])[C@@H](O)[C@H](O)[C@H](O)[C@@H](O)C(=O)[O-]
- (2S,3R)-dihydroxy-5-oxohexanedioate (MNXM146461; chebi:78267), C6H6O7, charge -2, SMILES O=C([O-])C(=O)C[C@@H](O)[C@H](O)C(=O)[O-]
- H2O (WATER; mnx:WATER), H2O, charge 0, SMILES [H]O[H]

The same reaction in each source database:
- KEGG: D-Galactarate <=> (2S,3R)-2,3-Dihydroxy-5-oxohexanedioate + H2O
- MetaCyc: galactarate = (2S,3R)-2,3-dihydroxy-5-oxohexanedioate + H2O
- Rhea: galactarate = (2S,3R)-dihydroxy-5-oxohexanedioate + H2O
- ModelSEED: D-Mucic acid = H2O + (2S,3R)-2,3-dihydroxy-5-oxohexanedioate

Names: galactarate hydro-lyase (3-deoxy-D-threo-hex-2-ulosarate-forming); galactarate dehydratase (D-threo-forming)
EC numbers: 4.2.1.158 (galactarate dehydratase (D-threo-forming))
Source identifiers: KEGG R11077, MetaCyc RXN-16458, Rhea 45808, ModelSEED rxn41699
MetaNetX MNXR114379
